# skfA to skfH operon

Organism: Bacillus subtilis 168
Source: SubtiWiki

Genes in order:
1. skfA (BSU_01910): spore killing factor
2. skfB (BSU_01920): AdoMet radical sactisynthase
3. skfC (BSU_01935): unknown
4. skfE (BSU_01950): ABC transporter (ATP-binding protein)
5. skfF (BSU_01960): ABC transporter (permease)
6. skfG (BSU_01970): unknown
7. skfH (BSU_01980): unknown

Repressed by: abrB
Activated by: phoP, spo0A
Sigma factor: sigA
